Compound: Papaveroxine
KEGG compound C20299

Properties:
  Formula: C22H25NO7
  Exact mass: 415.1631
  Mol weight: 415.44

Reactions:
  Papaveroxine <=> Narcotine hemiacetal (R10018)
  3-O-Acetylpapaveroxine + H2O <=> Papaveroxine + Acetate (R11693, EC 3.1.1.105)

Pathways:
  Isoquinoline alkaloid biosynthesis (map00950)
  Metabolic pathways (map01100)
  Biosynthesis of secondary metabolites (map01110)

Modules:
  Noscapine biosynthesis, (S)-reticuline => noscapine (M00946)

Cross-references:
  PubChem: 340125639
